SSX1 (synovial sarcoma, X breakpoint 1)
Signalling relations curated in SPIKE. Organism: Homo sapiens.

Interacts with: LHX4 [PMID 17667940]